Ketanserin (USAN/INN)
KEGG drug D02363

## Properties
* Formula: C22H22FN3O3
* Exact mass: 395.1645
* Mol weight: 395.43

## Efficacy
* Antihypertensive, Serotonin receptor antagonist

## Targets
* HTR2A

## Pathways of the targets
* Calcium signaling pathway (hsa04020)
* Neuroactive ligand-receptor interaction (hsa04080)
* Serotonergic synapse (hsa04726)

## Class
* Cardiovascular agent
* DG01466  Adrenergic receptor antagonist
* DG01465  alpha-Adrenergic receptor antagonist
* DG01457  alpha1-Adrenergic receptor antagonist
* Anti-allergic agent
* DG01557  Histamine receptor antagonist
* DG01482  Histamine receptor H1 antagonist

## Classification
* Anatomical Therapeutic Chemical (ATC) classification > C CARDIOVASCULAR SYSTEM > C02 ANTIHYPERTENSIVES > C02K OTHER ANTIHYPERTENSIVES > C02KD Serotonin antagonists > C02KD01 Ketanserin
* Drug groups > Cardiovascular agent > DG01466  Adrenergic receptor antagonist > DG01465  alpha-Adrenergic receptor antagonist > DG01457  alpha1-Adrenergic receptor antagonist > DG00265  Ketanserin
* Drug groups > Anti-allergic agent > DG01557  Histamine receptor antagonist > DG01482  Histamine receptor H1 antagonist > DG00265  Ketanserin
* Target-based classification of drugs > G Protein-coupled receptors > Rhodopsin family > Serotonin > HTR2A

## Comment
* Same as: C07464
* ATC code: C02KD01
* Chemical structure group: DG00265

## Cross-references
* CAS: 74050-98-9
* PubChem: 7849422
* PDB-CCD: UYX[PDBj]
* LigandBox: D02363
* NIKKAJI: J12.099E
